Balance between Two Branches of RAS Can Protect from Severe COVID-19 Course
The Balance between Two Branches of RAS Can Protect from Severe COVID-19 Course. N. V. Bobkova. Biochem (Mosc) Suppl Ser A Membr Cell Biol. 2021;15(1):36-51. PMC7897458, F2

Scheme of the possible interaction of the RAS and RAGE signaling pathways. Binding of the virus to ACE2 leads to an increase in the level of ANGII, its interaction with AT1R, followed by transactivation of the RAGE cytosolic domain and activation of the NF-κB signaling pathway, which stimulates the expression of pro-inflammatory genes, including RAGE and one of the central RAGE ligands, HMGB1; after exiting the cell HMGB1 interacts with the RAGE extracellular domain and restarts the process mediated by NF-κB activation.

Automatic matches of the figure's words to Homo sapiens gene names (unchecked): AGER, ACE2, NFKB1, NFKB2, REL, RELA, RELB
